Ortholog: (S)-N-methylcoclaurine 3'-hydroxylase
KEGG ortholog K13405
Symbol: CYP82B1
